A human gene variant entry

Variations
  mutations; OmimVar: 609449

Networks
  Regulation of kinetochore-microtubule interactions (nt06515)
  Cytoskeleton in neurons (nt06541)

Diseases
  Lissencephaly (H00268)
  Microhydranencephaly (H01870)

Name of this variant: NDE1 mutation
KEGG variant 54820v1, Homo sapiens
Type: Loss of function
Gene: NDE1  nudE neurodevelopment protein 1

References
  Bakircioglu M et al. The essential role of centrosomal NDE1 in human cerebral cortex neurogenesis. Am J Hum Genet 88:523-35 (2011) doi:10.1016/j.ajhg.2011.03.019
